E3 ubiquitin-protein ligase SMURF2 (gene SMURF2, UniProt Q9HAU4, HMDBP09306, locus 17q22-q23); also called SMAD ubiquitination regulatory factor 2, SMAD-specific E3 ubiquitin-protein ligase 2, hSMURF2

Organism: Homo sapiens
Type: enzyme
EC: 2.3.2.26
Location: Cell membrane; Nucleus; Cytoplasm; Membrane raft
General function: Involved in acid-amino acid ligase activity
Specific function: E3 ubiquitin-protein ligase which accepts ubiquitin from an E2 ubiquitin-conjugating enzyme in the form of a thioester and then directly transfers the ubiquitin to targeted substrates. Interacts with SMAD1 and SMAD7 in order to trigger their ubiquitination and proteasome-dependent degradation. In addition, interaction with SMAD7 activates autocatalytic degradation, which is prevented by interaction with SCYE1. Forms a stable complex with the TGF-beta receptor-mediated phosphorylated SMAD2 and SMAD3. In this way, SMAD2 may recruit substrates, such as SNON, for ubiquitin-mediated degradation. Enhances the inhibitory activity of SMAD7 and reduces the transcriptional activity of SMAD2. Coexpression of SMURF2 with SMAD1 results in considerable decrease in steady-state level of SMAD1 protein and a smaller decrease of SMAD2 level
Domains: C2 (PF00168), HECT (PF00632), WW (PF00397)

Associated metabolites:
Adenosine monophosphate; Pyrophosphate; Adenosine triphosphate; Phosphate; TGF-beta

Gene Ontology:
Component: cell part; intracellular
Function: binding; catalytic activity; ligase activity; protein binding; acid-amino acid ligase activity; ligase activity, forming carbon-nitrogen bonds
Process: macromolecule metabolic process; macromolecule modification; protein modification process; metabolic process

References:
PMID 15489334, PMID 14562029, PMID 11389444, PMID 11163210, PMID 19343052, PMID 17719543, PMID 11016919, PMID 11158580, PMID 12717440, PMID 14755250, PMID 18448069, PMID 16061177, PMID 16641086